Enzyme: glycerol-1,2-cyclic-phosphate 2-phosphodiesterase
EC 3.1.4.42
Class: Hydrolases > Acting on ester bonds > Phosphoric-diester hydrolases
Systematic name: rac-glycerol-1,2-cyclic-phosphate 2-glycerophosphohydrolase
Also called: rac-glycerol 1:2-cyclic phosphate 2-phosphodiesterase

Reaction:
  glycerol 1,2-cyclic phosphate + H2O = glycerol 1-phosphate

Reactions in KEGG:
  Glycerol 1,2-cyclic phosphate + H2O <=> DL-Glycerol 1-phosphate (R02648)

Substrates:
  glycerol 1,2-cyclic phosphate; H2O

Products:
  glycerol 1-phosphate

Comment:
  Acts on both stereoisomers of the substrate and also, more slowly, on 3',5'-cyclic AMP and on 2',3'-cyclic AMP.

History:
  EC 3.1.4.42 created 1984

References:
  Clarke N and Dawson RM. rac-Glycerol 1:2-cyclic phosphate 2-phosphodiesterase, a new soluble phosphodiesterase of mammalian tissues. Biochem J 173:579-89 (1978) PMID:212014
